GDP-4-dehydro-alpha-D-rhamnose 3-hydro-lyase
KEGG reaction R11409

Equation
GDP-4-dehydro-6-deoxy-D-mannose + L-Glutamate <=> GDP-4-dehydro-3,6-dideoxy-alpha-D-mannose + 2-Oxoglutarate + Ammonia

Compounds
* Ammonia (C00014, NH3)
* L-Glutamate (C00025, C5H9NO4)
* 2-Oxoglutarate (C00026, C5H6O5)
* GDP-4-dehydro-6-deoxy-D-mannose (C01222, C16H23N5O15P2)
* GDP-4-dehydro-3,6-dideoxy-alpha-D-mannose (C20612, C16H23N5O14P2)

Substrate-product pairs
* GDP-4-dehydro-6-deoxy-D-mannose / GDP-4-dehydro-3,6-dideoxy-alpha-D-mannose (RC00230)

Pathways
* Biosynthesis of various nucleotide sugars (map00541)
* Metabolic pathways (map01100)
* Biosynthesis of nucleotide sugars (map01250)

Modules
* GDP-L-Col biosynthesis, GDP-Man => GDP-L-Col (M01017)

Enzymes
* GDP-4-dehydro-6-deoxy-alpha-D-mannose 3-dehydratase (EC 4.2.1.168)

Orthologs
* GDP-4-dehydro-6-deoxy-alpha-D-mannose 3-dehydratase (colD, K21131)

Comment
* PLP-dependent enzyme

Cross-references
* RHEA: 49491
